Organism: Desulfitobacterium hafniense (strain DSM 10664 / DCB-2)

Sub-pathway: chorismate from D-erythrose 4-phosphate and phosphoenolpyruvate
Step 3 of 7: 3-dehydroquinate dehydratase, gene aroQ (Dhaf_3520), UniProt B8FQ77, EC 4.2.1.10
  3-dehydroquinate = 3-dehydroshikimate + H2O [RHEA:21096]
  Function: Catalyzes a trans-dehydration via an enolate intermediate.
  Evidence for the pathway: by sequence model
Step 6 of 7: 3-phosphoshikimate 1-carboxyvinyltransferase, gene aroA (Dhaf_3392), UniProt B8G2R0, EC 2.5.1.19
  3-phosphoshikimate + phosphoenolpyruvate => 5-O-(1-carboxyvinyl)-3-phosphoshikimate + phosphate [RHEA:21256]
  Location: Cytoplasm
  Function: Catalyzes the transfer of the enolpyruvyl moiety of phosphoenolpyruvate (PEP) to the 5-hydroxyl of shikimate-3-phosphate (S3P) to produce enolpyruvyl shikimate-3-phosphate and inorganic phosphate.
  Evidence for the pathway: by sequence model
Step 7 of 7: Chorismate synthase, gene aroC (Dhaf_3535), UniProt B8FQ92, EC 4.2.3.5
  5-O-(1-carboxyvinyl)-3-phosphoshikimate = chorismate + phosphate [RHEA:21020]
  Cofactors: FMNH2
  Evidence for the pathway: by sequence model

Pathway: chorismate biosynthesis (metabolic intermediate biosynthesis) in Desulfitobacterium hafniense (strain DSM 10664 / DCB-2).
